RHEA:76055: norreticuline + S-adenosyl-L-methionine = reticuline + S-adenosyl-L-homocysteine + H(+)

Left side:
- norreticuline [norreticuline(1+)]: CHEBI:194517; formula C18H22NO4, charge 1; SMILES COc1ccc(CC2[NH2+]CCc3cc(OC)c(O)cc32)cc1O
- S-adenosyl-L-methionine [S-adenosyl-L-methionine zwitterion]: CHEBI:59789; formula C15H23N6O5S, charge 1; SMILES C[S+](CC[C@H]([NH3+])C(=O)[O-])C[C@H]1O[C@@H](n2cnc3c(N)ncnc32)[C@H](O)[C@@H]1O
Right side:
- reticuline [reticuline(1+)]: CHEBI:194518; formula C19H24NO4, charge 1; SMILES COc1ccc(CC2c3cc(O)c(OC)cc3CC[NH+]2C)cc1O
- S-adenosyl-L-homocysteine [S-adenosyl-L-homocysteine zwitterion]: CHEBI:57856; formula C14H20N6O5S, charge 0; SMILES Nc1ncnc2c1ncn2[C@@H]1O[C@H](CSCC[C@H]([NH3+])C(=O)[O-])[C@@H](O)[C@H]1O
- H(+) [hydron]: CHEBI:15378; formula H, charge 1; SMILES [H+]
Reaction SMILES (left to right): COC1=CC=C(CC2[NH2+]CCC3=C2C=C(O)C(OC)=C3)C=C1O.C[S+](CC[C@H]([NH3+])C(=O)[O-])C[C@H]1O[C@@H](N2C=NC3=C2N=CN=C3N)[C@H](O)[C@@H]1O>>COC1=CC=C(CC2C3=C(C=C(OC)C(O)=C3)CC[NH+]2C)C=C1O.NC1=NC=NC2=C1N=CN2[C@@H]1O[C@H](CSCC[C@H]([NH3+])C(=O)[O-])[C@@H](O)[C@H]1O.[H+]
Status: approved, chemically balanced.

Enzymes curated in Swiss-Prot (1 proteins, 1 organisms):
- Thalictrum flavum subsp. glaucum (Yellow meadow rue): fCNMT, (S)-coclaurine N-methyltransferase (Q5C9L6; experimental; PMID:19624470)

Literature: PMID:19624470
